BFSP1: innate immunity interactions
Curated in InnateDB. Organism: Homo sapiens.

- BFSP1 interacts with NUP62 (physical association). two hybrid, PMID 25416956